A KEGG ortholog group

## Functional classification
- KEGG Orthology (KO) > Not Included in Pathway or Brite > Poorly characterized > Function unknown

The ortholog described above: uncharacterized protein
KEGG ortholog K09902

## Genes in model organisms
- Escherichia coli K-12 MG1655: ycgL
- Pseudomonas aeruginosa PAO1: PA1295

## Cross-references
- COG: COG3100
